Relations between molecules in a Homo sapiens pathway from HumanCyc.
The pairs below are inferred automatically from reactions and complexes. Any citations are for those, not for the pair itself.

SQOR catalyses a step that precedes the step catalysed by TST [PMID 22852582, 25225291].
TST catalyses a step that precedes the step catalysed by SQOR [PMID 22852582, 25225291]; SUOX [PMID 956383].
Each of hydrogen sulfide, glutathionate(1-) is consumed under control of SQOR [PMID 22852582].
sulfite is consumed under control of SUOX [PMID 956383, 16475804, 17459792]; TST [PMID 18494801, 25225291].
S-sulfanylglutathionate(1-) is consumed under control of TST [PMID 25225291].
Each of hydrogen sulfide, glutathionate(1-) is used to produce S-sulfanylglutathionate(1-).
sulfite is used to produce hydrogen peroxide, sulfate [PMID 16475804, 17459792]; glutathionate(1-), hydroxidodioxidosulfidosulfate(1-).
S-sulfanylglutathionate(1-) is used to produce glutathionate(1-), glutathione S-sulfinate(2-), hydroxidodioxidosulfidosulfate(1-).
glutathione S-sulfinate(2-) is used to produce glutathionate(1-), sulfite.
SQOR controls production of S-sulfanylglutathionate(1-) [PMID 22852582].
SUOX controls production of sulfate [PMID 956383, 14729666, 16475804, 17459792]; hydrogen peroxide [PMID 956383, 16475804, 17459792].
TST controls production of glutathionate(1-), hydroxidodioxidosulfidosulfate(1-) [PMID 25225291].
hydrogen sulfide reacts with glutathionate(1-).
sulfite reacts with S-sulfanylglutathionate(1-).

Genes (3): SQOR, SUOX, TST
Small molecules (8): S-sulfanylglutathionate(1-); glutathionate(1-); glutathione S-sulfinate(2-); hydrogen peroxide; hydrogen sulfide; hydroxidodioxidosulfidosulfate(1-); sulfate; sulfite

Pathway: sulfide oxidation IV (metazoa)